Candidate Homo sapiens genes, from OCR of the figure and alias matching: IL17RA, MYD88, IRF3, TRAF6, IL6

Caption: Possible signaling pathways activated by ORF8. ORF8 accessory protein can act through IL-17 RA (left), TLR 3 (left, center), TLR 7,8,9 (center), or TLR 2,4,5 (right). In the IL-17 RA cascade, ORF8 leads to IkB/P65 phosphorylation, causing degradation of IκΒα and subsequent activation of the NF-κB signaling pathway. Recognition of ORF8 by TLRs activates TRIF and/or MyD88 pathways, enhancing gene transcription of NF-κB genes or pro-inflammatory cytokines, such as IL-6
Paper: SARS-CoV-2 ORF8 as a Modulator of Cytokine Induction: Evidence and Search for Molecular Mechanisms. Marília Inês Móvio, et al. Viruses. 2024 Jan;16(1). PMC10819295, F2
Pathway figure: Possible signaling pathways activated by ORF8
